MNXR150530: RXN-9408.c

Reaction: H(+) + O2 + NADPH + limonene = NADP(+) + limonene 1,2-epoxide + H2O
Mass and charge balanced.
Compounds:
- H(+) (MNXM1; mnx:PROTON), H, charge 1, SMILES [H+]
- O2 (MNXM735438; chebi:15379), O2, charge 0, SMILES O=O
- NADPH (MNXM738702; chebi:57783), C21H26N7O17P3, charge -4, SMILES NC(=O)C1=CN([C@@H]2O[C@H](COP(=O)([O-])OP(=O)([O-])OC[C@H]3O[C@@H](N4C=NC5=C4N=CN=C5N)[C@H](OP(=O)([O-])[O-])[C@@H]3O)[C@@H](O)[C@H]2O)C=CC1
- limonene (MNXM741618; chebi:15384), C10H16, charge 0, SMILES C=C(C)C1CC=C(C)CC1
- NADP(+) (MNXM5; chebi:58349), C21H25N7O17P3, charge -3, SMILES NC(=O)C1=CC=C[N+]([C@@H]2O[C@H](COP(=O)([O-])OP(=O)([O-])OC[C@H]3O[C@@H](N4C=NC5=C4N=CN=C5N)[C@H](OP(=O)([O-])[O-])[C@@H]3O)[C@@H](O)[C@H]2O)=C1
- limonene 1,2-epoxide (MNXM726912; chebi:16431), C10H16O, charge 0, SMILES C=C(C)C1CCC2(C)OC2C1
- H2O (WATER; mnx:WATER), H2O, charge 0, SMILES [H]O[H]
EC numbers: 1.14.13.-; 1.14.13.107 (limonene 1,2-monooxygenase)

The same reaction in each source database:
- MetaCyc RXN-9408: limonene + NADPH + H+ + dioxygen => a limonene-1,2-epoxide + NADP+ + H2O
- ModelSEED rxn25550 (RXN-9408.c): NADPH + O2 + H+ + Limonenes = H2O + NADP + Limonene-1-2-epoxides
